Relations of Homo sapiens PRRC2B in Comparative Toxicogenomics Database, through Pathway Commons
This database curates links between chemicals and genes. Its gene-to-gene pairs are inferred by rule, often only because both genes are linked to the same chemical, so the cited papers may not show a direct effect.

PRRC2B has its expression controlled by INS [PMID 28628672].
PRRC2B has its state changed by AQP7 [PMID 11972053, 32406909]; AQP9 [PMID 11972053, 19341753, 32406909]; AS3MT [PMID 28537708, 32406909]; CTSL [PMID 23968587, 32406909]; CXCL8 [PMID 25435355, 28238931]; GSTO1 [PMID 16930657, 32406909]; HSPA1A [PMID 25435355, 31730894]; OGA; PNP [PMID 12928150, 19248796, 32406909]; SLCO1B1 [PMID 16479312, 32406909].
PRRC2B is affected by 3-isobutyl-1-methyl-7H-xanthine [PMID 28628672]; Aflatoxin B2 alpha [PMID 30157460]; Arsenic [PMID 25304211]; FR900359 [PMID 37730182]; Lactic Acid [PMID 30851411]; Resveratrol [PMID 23557933]; aflatoxin B1 [PMID 28458013]; all-trans-retinoic acid [PMID 33167477]; arsenite(3-) [PMID 32406909]; benzo[a]pyrene [PMID 25435355]; bisphenol A [PMID 31601247]; bisphenol F [PMID 28628672]; caffeine [PMID 35688186]; cisplatin [PMID 27594783]; coumarin [PMID 35688186]; dexamethasone [PMID 28628672]; dicrotophos [PMID 28302478]; enzyme inhibitor [PMID 23301498]; ethyl methanesulfonate [PMID 23649840]; fulvestrant [PMID 31601247]; hexadecanoic acid [PMID 28073184]; indometacin [PMID 28628672]; paracetamol [PMID 29067470]; quercetin [PMID 21632981]; ribonucleotide.
PRRC2B is affected by valproic acid [PMID 29154799]; vorinostat [PMID 27188386]; xylitol [PMID 32275922].
PRRC2B is in a complex with G3BP1.